PharmGKB pathway diagrams
PharmGKB: UNDERSTANDING THE EFFECTS OF INDIVIDUAL GENETIC VARIANTS. Katrin Sangkuhl, et al. Drug Metab Rev. ;40(4):539-551. PMC2677552, F3

PharmGKB pathway diagrams. (A) The antiestrogen pathway: PK describes the hepatic metabolism of the drug tamoxifen (purple rectangle) to several primary and secondary metabolites (purple-yellow rectangles) by the cytochrome P450 (CYP) enzymes. Like tamoxifen, some of these metabolites exhibit antiestrogenic effects, indicated by arrows to the breast cancer cell. Along the arrows, the genes (blue ovals) are displayed, which code for the involved CYP isoforms. In the transformation to the potent antiestrogenic metabolite, 4-hydroxy-tamoxifen, CYP2D6 plays a significant role, indicated by the star. A summary explaining the different shapes and colors used in the graphic is available through the “legend” link. (B) The antiestrogen pathway: PD displays genes (blue ovals) involved in the synthesis of estrogens (green ovals) and the effect of estrogens on downstream signals by binding to estrogen receptors. Aromatase inhibitors (purple rectangle) are a group of drugs that reduce the amount of estrogens by blocking their transformation from androgens, whereas selective estrogen-receptor modulators (SERM) decrease the cellular effects of estrogens by binding to estrogen receptors in breast cells. The two drug groups are major pharmacological strategies in breast cancer therapy of estrogen receptor and/or progesterone receptor–positive breast tumors.

Automatic matches of the figure's words to Homo sapiens gene names (unchecked): HSD17B1, CYP2B6, CYP2C19, CYP3A4, CYP2C9, CYP19A1, CYP2D6, ESR2
